MNXR155205: Ethanolamine phosphotransferase(C16:0,C18:1)

Reaction: Diacylglycerol(plasmodium,C16:0,C18:1) + CDP-ethanolamine = Phosphatidyl ethanolamine(plasmodium,C16:0,C18:1) + CMP
Not balanced or not checked.

The same reaction in each source database:
- BiGG CEPTE_16_0_18_3 (Ethanolamine phosphotransferase(C16:0,C18:1)): CMP C9H12N3O8P + H+ + Phosphatidyl ethanolamine(plasmodium,C16:0,C18:1) = CDPethanolamine C11H19N4O11P2 + Diacylglycerol(plasmodium,C16:0,C18:1)
